A KEGG ortholog group

[Functional classification]
* KEGG Orthology (KO) > Brite Hierarchies > Protein families: genetic information processing > Transcription factors
* Transcription factors > Eukaryotic type > Zinc finger > Cys2His2 others

The ortholog described above: krueppel
KEGG ortholog K09231
Symbol: KR

[Genes in model organisms]
* Drosophila melanogaster (fruit fly): Kr

[References]
* Sommer RJ et al. Evolutionary conservation pattern of zinc-finger domains of Drosophila segmentation genes. Proc Natl Acad Sci U S A 89:10782-6 (1992) PMID:1438276
